Regulator: ELL (elongation factor for RNA polymerase II)
Species: Homo sapiens
Database: CollecTRI2
Regulator class: candidate transcription cofactor
Content: signed links from curated resources and from text mining of abstracts (ExTRI2); counts in brackets are statements of an increase or a decrease

Activated targets (7):
- THBS1 (thrombospondin 1): ExTRI2 (3 up, 0 down); PMID 19447890, 19826414
- MECOM (MDS1 and EVI1 complex locus): ExTRI2; PMID 22553314
- FOS (Fos proto-oncogene, AP-1 transcription factor subunit): ExTRI2; PMID 26188510
- EGR2 (early growth response 2): ExTRI2; PMID 26188510
- HOXA7 (homeobox A7): ExTRI2; PMID 11090074
- BMP4 (bone morphogenetic protein 4): ExTRI2 (2 up, 0 down); PMID 36543308
- MRC1 (mannose receptor C-type 1): ExTRI2; PMID 15650021

Repressed targets (6):
- BAX (BCL2 associated X, apoptosis regulator): TRRUST; PMID 15851483
- CDKN1A (cyclin dependent kinase inhibitor 1A): ExTRI2, TRRUST (0 up, 3 down); PMID 15851483, 10358050, 12773566
- E2F1 (E2F transcription factor 1): ExTRI2, TRRUST (0 up, 4 down); PMID 24344198
- EAF2 (ELL associated factor 2): ExTRI2 (1 up, 1 down); PMID 19447890, 27058417, 31903175
- MDM2 (MDM2 proto-oncogene): TRRUST; PMID 15851483
- TP53 (tumor protein p53): ExTRI2 (0 up, 3 down); PMID 10358050, 23850691, 19447890, 12773566

Targets with no sign in the literature, given a positive sign by the database's default rules (2):
- PF4 (platelet factor 4): ExTRI2; PMID 37773044
- POLR2F (RNA polymerase II, I and III subunit F): ExTRI2; PMID 23440596
